Pathway figure: Selection for rapid uptake of scarce or fluctuating resource explains vulnerability of glycolysis to imbalance
Paper: Selection for rapid uptake of scarce or fluctuating resource explains vulnerability of glycolysis to imbalance. Albertas Janulevicius, et al. PLoS Comput Biol. 2021 Jan;17(1):e1008547. PMC7815144, F1
Automatic matches of the figure's words to Homo sapiens gene names (unchecked): FBP1

Caption: (A) A generalized core model of yeast glycolysis [] considers the intracellular concentrations of the glycolytic intermediate fructose-1,6-bisphosphate (FBP), ATP and inorganic phosphate (Pi), and four reactions (arrows): (i) a lumped upper glycolysis reaction that produces FBP from extracellular glucose with rate vup, (ii) a lumped lower glycolysis reaction that generates ATP and the waste product ethanol (EtOH) at rate vlo, (iii) ATPase reaction reflecting general ATP demand in the cell at rate vatp, and (iv) reversible phosphate transport between the cytosol and the vacuole at rate vp. PolyP refers to the vacuolar store of polyphosphate. (B) The flux through the ATPase reaction vatp and the associated cell growth rate can be visualized by water flow through a tank with two outlets. vatp is coupled to cell growth in a way that allows a cell to survive and recover from limited periods of negative energy balance (e.g., during metabolic imbalance or starvation). The coupling is mediated via cellular reserves, quantified by a variable H (cell health, depicted by the water level in the tank). A cell grows (increases in volume) when its health H is at the maximal value and vatp is larger than obligatory cellular maintenance cost vatp,c. When vatp is not sufficient to cover cellular maintenance cost, cell health decreases. The cell dies if its health drops to zero.
